Illustration of sonic hedgehog (SHH) signaling pathway
Vismodegib Exerts Targeted Efficacy Against Recurrent Sonic Hedgehog–Subgroup Medulloblastoma: Results From Phase II Pediatric Brain Tumor Consortium Studies PBTC-025B and PBTC-032. Giles W. Robinson, et al. J Clin Oncol. 2015 Aug 20;33(24):2646-2654. PMC4534527, F1

Illustration of sonic hedgehog (SHH) signaling pathway. (1) SHH ligand binds to PTCH1 transmembrane protein. (2) Binding of SHH to PTCH1 relieves inhibition of smoothened (SMO). (3) Activated SMO localizes to cilium. (4) SMO releases suppressor of fused (SUFU) inhibition of GLI proteins. (5) Activated GLI proteins translocate to nucleus and activate transcription of SHH target genes (ie, GLI1, GLI2, PTCH1, and MYCN). In SHH-subgroup medulloblastoma, disruptions to SHH pathway occur through mutation of PTCH1, SMO, or SUFU and/or amplification of GLI2 or MYCN. Vismodegib inhibits SMO.

Candidate Homo sapiens genes, from OCR of the figure and alias matching: SMO, SUFU, GLI2, GLI3, SHH, GLI1, PTCH1, CCND1, MYCN
